IV3GalNAca-Gb4Cer (cpd21578) in ModelSEED biochemistry

KEGG G00095

Formed in:
- UDP-N-acetyl-D-galactosamine + Globoside <=> UDP + IV3GalNAca-Gb4Cer (rxn39562)
Consumed in:
- H2O + IV3GalNAca-Gb4Cer <=> N-Acetyl-D-chondrosamine + Globoside (rxn39563)